Organism: Homo sapiens
Modification: phosphorylation

Substrates and sites (the sources may list a subunit or partner of the modifying enzyme):
SHC1: Tyr318 [KEA; PMID 10482988, 10764799, 10816433, 10896916, 10921922, 11075717, 12237775, 9121430, 9446569, 9710204, 9741627]; Tyr427 [KEA; PMID 10482988, 10764799, 10816433, 10896916, 10921922, 11075717, 12237775, 12522270, 15592455, 8610109, 8702728, 9121430, 9446569, 9685404, 9710204, 9741627, 9927207]

Enzyme: TFG
Protein name: Protein TFG